MNXR200297: reaction in the MetaNetX namespace

Reaction: S-adenosyl-L-homocysteine (MNXM1102167) + diphosphate (MNXM11) + a [SimA NRPS]-intermediate 2 (MNXM1563115) + 2 H(+) (MNXM1) + AMP (MNXM728294) = L-leucine (MNXM1106761) + S-adenosyl-L-methionine (MNXM1363767) + a [SimA NRPS]-intermediate 1 (MNXM1563112) + ATP (MNXM3)
Mass and charge balanced.
Compounds:
- S-adenosyl-L-homocysteine (MNXM1102167; chebi:57856), C14H20N6O5S, charge 0, SMILES NC1=NC=NC2=C1N=CN2[C@@H]1O[C@H](CSCC[C@H]([NH3+])C(=O)[O-])[C@@H](O)[C@H]1O
- diphosphate (MNXM11; chebi:33019), HO7P2, charge -3, SMILES [H]OP(=O)([O-])OP(=O)([O-])[O-]
- a [SimA NRPS]-intermediate 2 (MNXM1563115; metacycM:SimA-Intermediate-2), C24H44N5O10PS*2, charge 0, SMILES [*]N[C@@H](COP(=O)([O-])OCC(C)(C)[C@@H](O)C(=O)NCCC(=O)NCCSC(=O)[C@H](CC(C)C)N(C)C(=O)[C@@H](C)[NH3+])C([*])=O
- H(+) (MNXM1; mnx:PROTON), H, charge 1, SMILES [H+]
- AMP (MNXM728294; chebi:456215), C10H12N5O7P, charge -2, SMILES NC1=NC=NC2=C1N=CN2[C@@H]1O[C@H](COP(=O)([O-])[O-])[C@@H](O)[C@H]1O
- L-leucine (MNXM1106761; chebi:57427), C6H13NO2, charge 0, SMILES CC(C)C[C@H]([NH3+])C(=O)[O-]
- S-adenosyl-L-methionine (MNXM1363767; chebi:59789), C15H23N6O5S, charge 1, SMILES C[S+](CC[C@H]([NH3+])C(=O)[O-])C[C@H]1O[C@@H](N2C=NC3=C2N=CN=C3N)[C@H](O)[C@@H]1O
- a [SimA NRPS]-intermediate 1 (MNXM1563112; metacycM:SimA-Intermediate-1), C17H31N4O9PS*2, charge 0, SMILES [*]N[C@@H](COP(=O)([O-])OCC(C)(C)[C@@H](O)C(=O)NCCC(=O)NCCSC(=O)[C@@H](C)[NH3+])C([*])=O
- ATP (MNXM3; chebi:30616), C10H12N5O13P3, charge -4, SMILES NC1=NC=NC2=C1N=CN2[C@@H]1O[C@H](COP(=O)([O-])OP(=O)([O-])OP(=O)([O-])[O-])[C@@H](O)[C@H]1O
EC numbers: 6.2.1

The same reaction in each source database:
- MetaCyc RXN-23796: ATP + L-leucine + S-adenosyl-L-methionine + a [SimA NRPS]-intermediate 1 => a [SimA NRPS]-intermediate 2 + AMP + diphosphate + S-adenosyl-L-homocysteine + 2 H+
